Biological functions of ncRNAs in gastric cancer
Non-coding RNAs in gastric cancer immunotherapy: mechanisms and clinical implications. Haotian Dong, et al. Front Immunol. 2025;16(NA). PMC12602441, F2

Biological functions of ncRNAs in gastric cancer. (A) Epigenetic regulation: LincRNA1503 recruits EZH2 and LSD1 to the promoter regions of DUSP5 and CDKN1A, inducing histone methylation that silences these tumor-suppressor genes and promotes the proliferation of gastric cancer cells. MiR-148a binds to DNMT1, reversing the hypermethylation of the MEG3 promoter and restoring the expression of this tumor-suppressive lncRNA, thereby inhibiting gastric carcinogenesis. (B) Post-transcriptional control: Circ-hnRNPU interacts with the NONO protein to suppress c-Myc transcription, thereby reducing the glycosylation of surface proteins in gastric cancer cells. LncRNA MEF forms a complex with hnRNPK, enhancing the translational efficiency of c-Myc mRNA and amplifying the oncogenic MEF-c-Myc feedback loop. MiR-135b-5p targets CLIP4, attenuating the JAK2/STAT3 signaling pathway and facilitating tumor proliferation. CircRNA_0051246 competitively binds miR-375, derepressing the proto-oncogene YAP and accelerating gastric cancer progression. (C) Tumor microenvironment modulation: Exosomal miR-92b-5p, internalized by TAMs, disrupts SOCS7-STAT3 binding, activating STAT3 signaling to drive M2 polarization and promote gastric cancer growth. SP1-activated lncRNA AGAP2-AS1 recruits LSD1 and EZH2 to repress E-cadherin transcription, impairing intercellular adhesion and facilitating tumor dissemination

Automatic matches of the figure's words to Homo sapiens gene names (unchecked): LINC01503, EZH2, DUSP5, MEG3, DNMT1, NONO, HNRNPK, SOCS7, STAT3, CLIP4, CDH1
